Organism: Paraburkholderia phymatum (strain DSM 17167 / CIP 108236 / LMG 21445 / STM815) (Burkholderia phymatum)

Member: 4-hydroxybenzoate octaprenyltransferase, gene ubiA (Bphy_2519), UniProt B2JGG3, EC 2.5.1.39
  all-trans-octaprenyl diphosphate + 4-hydroxybenzoate = 4-hydroxy-3-(all-trans-octaprenyl)benzoate + diphosphate [RHEA:27782]
  Cofactors: Mg(2+)
  Location: Cell inner membrane; Multi-pass membrane protein
  Evidence for the pathway: by sequence model
Member: Ubiquinone/menaquinone biosynthesis C-methyltransferase UbiE, gene ubiE (Bphy_0374), UniProt B2JCU8, EC 2.1.1.163, 2.1.1.201
  a 2-demethylmenaquinol + S-adenosyl-L-methionine = a menaquinol + S-adenosyl-L-homocysteine + H(+) [RHEA:42640]
  a 2-methoxy-6-(all-trans-polyprenyl)benzene-1,4-diol + S-adenosyl-L-methionine = a 5-methoxy-2-methyl-3-(all-trans-polyprenyl)benzene-1,4-diol + S-adenosyl-L-homocysteine + H(+) [RHEA:28286]
  Function: Methyltransferase required for the conversion of demethylmenaquinol (DMKH2) to menaquinol (MKH2) and the conversion of 2-polyprenyl-6-methoxy-1,4-benzoquinol (DDMQH2) to 2-polyprenyl-3-methyl-6-methoxy-1,4-benzoquinol (DMQH2).
  Evidence for the pathway: by sequence model
Member: Ubiquinone biosynthesis O-methyltransferase, gene ubiG (Bphy_0736), UniProt B2JEZ6, EC 2.1.1.222, 2.1.1.64
  a 3-demethylubiquinol + S-adenosyl-L-methionine = a ubiquinol + S-adenosyl-L-homocysteine + H(+) [RHEA:44380]
  a 3-(all-trans-polyprenyl)benzene-1,2-diol + S-adenosyl-L-methionine = a 2-methoxy-6-(all-trans-polyprenyl)phenol + S-adenosyl-L-homocysteine + H(+) [RHEA:31411]
  Function: O-methyltransferase that catalyzes the 2 O-methylation steps in the ubiquinone biosynthetic pathway.
  Evidence for the pathway: by sequence model
Regulator: Probable protein kinase UbiB, gene ubiB (Bphy_0377), UniProt B2JCV1, EC 2.7.-.-
  Location: Cell inner membrane; Single-pass membrane protein
  Function: Is probably a protein kinase regulator of UbiI activity which is involved in aerobic coenzyme Q (ubiquinone) biosynthesis.

Pathway: ubiquinone biosynthesis (cofactor biosynthesis) in Paraburkholderia phymatum (strain DSM 17167 / CIP 108236 / LMG 21445 / STM815) (Burkholderia phymatum).
